Heme Biosynthetic Pathway
Heme and blood-feeding parasites: friends or foes?. Shu Qin Toh, et al. Parasit Vectors. 2010;3:108-108. PMC2999593, F1

Heme Biosynthetic Pathway. Initiation of heme biosynthesis begins in the mitochondria with the condensation of succinyl coenzyme A (CoA) and glycine, catalyzed by ALA synthetase (ALA-S), form δ-aminolevulinic acid (ALA). Conserved biosynthetic protoporphyrin IX (PPIX) pathway: ALA is catalyzed by ALA dehydratase (ALA-D) in the cytoplasm to form porphobilinogen (PBG). Four molecules of PBG are combined by PBG deaminase (PBG-D) to form into the cyclic tetrapyrrole hydroxymethylbilane (HMB) and converted to Uroporphyrinogen III (Uro'gen III) by Uroporphyrinogen III synthase (URO-S). Uro'gen III is converted by Uro'gen III decarboxylase (URO-D) to coproorphyrinogen III (Copro'gen III), with the removal of CO2. Subsequent conversion of Copro'gen III to Protoporphyrinogen IX (Proto'gen IX) and finally protoporphyrin IX (PPIX) occurs in the mitochondria. This is catalyzed by the actions of Coproporphyrinogen III Oxidase (CPO) and Protophyrinogen IX Oxidase (PPO) respectively. Finally, ferrous iron (Fe2+) is inserted into the cyclic macrocycle through the action of ferrochelatase (FC) in the mitochondria.

Text mining of the figure suggests these Homo sapiens genes: ALAD, UROS, UROD, CPO
Text mining of the figure suggests these Mus musculus genes: Alad, Uros, fc, Urod
